3alpha,7alpha-Dihydroxy-5beta-24-oxocholestanoyl-CoA (cpd03232) in ModelSEED biochemistry

formula C48H74N7O20P3S, charge -4, mass 1194.0; SMILES CC(C(=O)CC[C@@H](C)[C@H]1CC[C@H]2[C@@H]3[C@H](O)C[C@@H]4C[C@H](O)CC[C@]4(C)[C@H]3CC[C@]12C)C(=O)SCCNC(=O)CCNC(=O)[C@H](O)C(C)(C)COP(=O)([O-])OP(=O)([O-])OC[C@H]1O[C@@H](n2cnc3c(N)ncnc32)[C@H](O)[C@@H]1OP(=O)([O-])[O-]; InChIKey QWTJBRPOHKIMDT-MVFHLHSISA-J

KEGG C05449

Formed in:
- NAD + 3alpha,7alpha,24-Trihydroxy-5beta-cholestanoyl-CoA <=> NADH + H+ + 3alpha,7alpha-Dihydroxy-5beta-24-oxocholestanoyl-CoA (rxn03287, EC 1.1.1.35)
- Propionyl-CoA + Chenodeoxyglycocholoyl-CoA <=> CoA + H+ + 3alpha,7alpha-Dihydroxy-5beta-24-oxocholestanoyl-CoA (rxn03288, EC 2.3.1.16)
- Propionyl-CoA + Chenodeoxycholoyl-CoA <=> CoA + 3alpha,7alpha-Dihydroxy-5beta-24-oxocholestanoyl-CoA (rxn14138, EC 2.3.1.176)
- NAD + 3alpha,7alpha,24-Trihydroxy-5beta-cholestanoyl-CoA => NADH + ADP + 3alpha,7alpha-Dihydroxy-5beta-24-oxocholestanoyl-CoA (rxn31684, EC 1.1.1.35)
Consumed in:
- CoA + 3alpha,7alpha-Dihydroxy-5beta-24-oxocholestanoyl-CoA <=> Propionyl-CoA + C05461 (rxn31685, EC 2.3.1.16)